Protein: CLSPN (claspin)
Species: Homo sapiens
Database: PhosphoSitePlus regulatory sites
Protein type: Actin-binding; Cell cycle regulation
UniProt: Q9HAW4

Modified sites with a known effect (4):
- S30 phosphorylation: EADSPSDsGQGSYET | function: protein degradation; molecular association, regulation | process: cell cycle regulation | protein binding: BTRC (induced) | note: claspin degradation is necessary for termination of the DNA replication checkpoint. | PMID 16885022
- S34 phosphorylation: PSDSGQGsYETIGPL | function: protein degradation; molecular association, regulation | process: cell cycle regulation | protein binding: BTRC (induced) | note: claspin degradation is necessary for termination of the DNA replication checkpoint. | PMID 16885022
- T916 phosphorylation: DELLDLCtGKFTSQA | function: molecular association, regulation | process: chromatin organization, altered | protein binding: Chk1 (induced) | note: regulates Chk1 activity in response to hydroxyurea | PMID 15707391; 16963448
- S945 phosphorylation: EELLNLCsGKFTSQD | function: molecular association, regulation | protein binding: Chk1 (induced) | PMID 15707391
